A KEGG ortholog group

## Pathways
  Cytokine-cytokine receptor interaction (map04060)
  HIF-1 signaling pathway (map04066)
  Hormone signaling (map04081)
  Efferocytosis (map04148)
  PI3K-Akt signaling pathway (map04151)
  JAK-STAT signaling pathway (map04630)
  Hematopoietic cell lineage (map04640)
  Pathways in cancer (map05200)

## Diseases
  Congenital polycythemia (H00236)
  Diabetic retinopathy (H01457)
  Microvascular complications of diabetes (H02559)

## Functional classification
  KEGG Orthology (KO) > Brite Hierarchies > Protein families: signaling and cellular processes > Cytokines and neuropeptides
  Cytokines and neuropeptides > Cytokines > CSF and other factors

Name of this ortholog: erythropoietin
KEGG ortholog K05437
Symbol: EPO

## Genes in model organisms
  Homo sapiens (human): EPO
  Mus musculus (house mouse): Epo
  Rattus norvegicus (rat): Epo
  Danio rerio (zebrafish): epob, epoa

## Cross-references
  GO: 0005128

## References
  Chu CY et al. The zebrafish erythropoietin: functional identification and biochemical characterization. FEBS Lett 581:4265-71 (2007) doi:10.1016/j.febslet.2007.07.073
  Chateauvieux S et al. Erythropoietin, erythropoiesis and beyond. Biochem Pharmacol 82:1291-303 (2011) doi:10.1016/j.bcp.2011.06.045
